Compound: (+)-(1S,2S)-Pseudoephedrine
KEGG compound C02765
Also called: (+)-Pseudoephedrine; Pseudoephedrine; (1S,2S)-2-(Methylamino)-1-phenylpropan-1-ol

Properties
  Formula: C10H15NO
  Exact mass: 165.1154
  Mol weight: 165.23

Reactions
  D-Cathine + S-Adenosyl-L-methionine <=> (+)-(1S,2S)-Pseudoephedrine + S-Adenosyl-L-homocysteine (R08465, EC 2.1.1.-)
  (+)-(1S,2S)-Pseudoephedrine + NAD+ <=> (S)-2-(Methylamino)-1-phenylpropan-1-one + NADH + H+ (R12522, EC 1.1.1.422)

Pathways
  Biosynthesis of various alkaloids (map00996)
  Biosynthesis of alkaloids derived from shikimate pathway (map01063)
  Metabolic pathways (map01100)

Classification
  Phytochemical compounds > Alkaloids > Alkaloids derived by amination reactions > Phenylalanine derived alkaloids
  Secondary metabolites in pathway maps [br08011.html] > Biosynthetic pathways and modules of secondary metabolites

Comment
  Same as: D08449

Cross-references
  PubChem: 5721
  ChEBI: 51209
  KNApSAcK: C00031097
  NIKKAJI: J10.171K
